Causal activity model. Organism: Homo sapiens.

1. GTPase activator activity, enabled by SGSM3 [PMID 16086013]
   input: RAB5A [PMID 16086013]
   occurs in: cytosol [PMID 17562788]
   part of: regulation of endocytosis (part of plasma membrane to endosome transport) [PMID 16086013]
   directly negatively regulates (-) step 2 (RAB5A G protein activity)
2. G protein activity, enabled by RAB5A [PMID 16086013, PMID 17562788]
   input: EEA1 [PMID 17562788]
   occurs in: early endosome membrane [PMID 8521472]
   part of: plasma membrane to endosome transport [PMID 16086013, PMID 17562788]

Gene products: EEA1, RAB5A, SGSM3

Model: Negative regulation of RAB5A function in endocytic trafficking by SGSM3 (Human)